Pyruvate metabolism in Escherichia coli ATCC 8739
Subsystem of iEC1349_Crooks, a genome-scale metabolic model of Escherichia coli ATCC 8739. It holds 10 reactions and 39 genes.
The model file names no subsystems; reactions are grouped by the subsystem or pathway that their identifiers have in BiGG, VMH, KEGG or MetaCyc, so a group may be only a fragment of its pathway.

1. Acetate kinase, EC 2.7.2.15, 2.7.2.1
   Acetate + ATP <-> Acetyl phosphate + ADP  (cytosol)
   Genes: ECOLC_RS03095 or ECOLC_RS07280 or ECOLC_RS09570
   Rhea 11354, 11355; KEGG R00315; MetaNetX MNXR95269

2. Phosphotransacetylase, EC 2.3.1.8
   Acetyl-CoA + Phosphate <-> Acetyl phosphate + CoA  (cytosol)
   Genes: ECOLC_RS07275 or ECOLC_RS06550
   Rhea 19521, 19523; KEGG R00230; MetaNetX MNXR103319

3. Alcohol dehydrogenase (ethanol), EC 1.1.1.71, 1.1.1.1
   Ethanol + NAD+ <-> Acetaldehyde + H+ + NADH  (cytosol)
   Genes: ECOLC_RS11670 or ECOLC_RS12785 or ECOLC_RS17565
   Rhea 25292, 25290; KEGG R00754; MetaNetX MNXR95725

4. Acetaldehyde dehydrogenase (acetylating), EC 1.2.1.10
   Acetaldehyde + CoA + NAD+ <-> Acetyl-CoA + H+ + NADH  (cytosol)
   Genes: ECOLC_RS17590 or ECOLC_RS12785
   Rhea 23290, 23291; KEGG R00228; MetaNetX MNXR95210

5. Pyruvate synthase
   CoA + 2 Flavodoxin semi oxidized + Pyruvate <-> Acetyl-CoA + CO2 + 2 Flavodoxin reduced + H+  (cytosol)
   Genes: (ECOLC_RS15970 and ECOLC_RS12195) or (ECOLC_RS04330 and ECOLC_RS12195)
   MetaNetX MNXR103064

6. Acetyl-CoA synthetase, EC 6.2.1.1
   Acetate + ATP + CoA -> Acetyl-CoA + AMP + Diphosphate  (cytosol)
   Genes: ECOLC_RS21285
   Rhea 23179, 23178; KEGG R00235; MetaNetX MNXR95413

7. D-lactate dehydrogenase, EC 1.1.1.28
   D-Lactate + NAD+ <-> H+ + NADH + Pyruvate  (cytosol)
   Genes: ECOLC_RS08110 or ECOLC_RS12180
   Rhea 16370, 16371; KEGG R00704; MetaNetX MNXR101037

8. Pyruvate formate lyase, EC 2.3.1.54
   CoA + Pyruvate -> Acetyl-CoA + Formate  (cytosol)
   Genes: (pflA and ECOLC_RS14465) or (pflA and ECOLC_RS03100) or (ECOLC_RS21895 and ECOLC_RS21890) or ((pflA and ECOLC_RS14465) and ECOLC_RS05900)
   Rhea 11847, 11845; KEGG R00212; MetaNetX MNXR102514

9. Formate-hydrogen lyase
   Formate + H+ -> CO2 + Hydrogen  (cytosol)
   Genes: (FdhF and (ECOLC_RS06420 and ECOLC_RS06415 and Deleted and ECOLC_RS06405 and hyfE and ECOLC_RS06395 and ECOLC_RS06390 and ECOLC_RS06385 and ECOLC_RS06380 and ECOLC_RS06375)) or (FdhF and (ECOLC_RS05295 and ECOLC_RS05290 and hycE and hycD and ECOLC_RS05275 and ECOLC_RS05270))
   Rhea 27611, 27610; MetaNetX MNXR99594 Closed in the default model.

10. Oxaloacetate decarboxylase, EC 4.1.1.3, 1.1.1.38, 1.1.1.40
   H+ + Oxaloacetate -> CO2 + Pyruvate  (cytosol)
   Genes: ECOLC_RS09565
   Rhea 15641, 15642; KEGG R00217; MetaNetX MNXR102097

Genes: ECOLC_RS17590, ECOLC_RS12785, ECOLC_RS03095, ECOLC_RS07280, ECOLC_RS09570, ECOLC_RS11670, ECOLC_RS17565, ECOLC_RS21285, FdhF, ECOLC_RS06420, ECOLC_RS06415, Deleted, ECOLC_RS06405, hyfE, ECOLC_RS06395, ECOLC_RS06390, ECOLC_RS06385, ECOLC_RS06380, ECOLC_RS06375, ECOLC_RS05295, ECOLC_RS05290, hycE, hycD, ECOLC_RS05275, ECOLC_RS05270, ECOLC_RS08110, ECOLC_RS12180, ECOLC_RS09565, pflA, ECOLC_RS14465, ECOLC_RS03100, ECOLC_RS21895, ECOLC_RS21890, ECOLC_RS05900, ECOLC_RS15970, ECOLC_RS12195, ECOLC_RS04330, ECOLC_RS07275, ECOLC_RS06550